Functional roles, each with the reactions it catalyses.

Methylmalonyl-CoA mutase (EC 5.4.99.2)
  L-methylmalonyl-CoA <=> Succinyl-CoA (rxn00602)
Methylmalonyl-CoA epimerase (EC 5.1.99.1)
  L-methylmalonyl-CoA <=> D-methylmalonyl-CoA (rxn01996)
Methylmalonyl-CoA decarboxylase, alpha chain (EC 4.1.1.41)
  H+ + D-methylmalonyl-CoA => CO2 + Propionyl-CoA (rxn00672)
Methylmalonyl-CoA decarboxylase, beta chain (EC 4.1.1.41)
  H+ + D-methylmalonyl-CoA => CO2 + Propionyl-CoA (rxn00672)
Propionyl-CoA carboxylase biotin-containing subunit (EC 6.4.1.3)
  ATP + Propionyl-CoA + H2CO3 <=> ADP + Phosphate + H+ + D-methylmalonyl-CoA (rxn01355)
Propionyl-CoA carboxylase carboxyl transferase subunit (EC 6.4.1.3)
  ATP + Propionyl-CoA + H2CO3 <=> ADP + Phosphate + H+ + D-methylmalonyl-CoA (rxn01355)

Name of this SEED subsystem: Propionyl-CoA to Succinyl-CoA Module
Class: Carbohydrates > Organic acids